2-hydroxy-3-oxopropionate reductase
Rhea reaction RHEA:18841

Enzyme classification: EC 1.1.1.60, 2-hydroxy-3-oxopropionate reductase
Equation: (R)-glycerate + NADP(+) = 2-hydroxy-3-oxopropanoate + NADPH + H(+)
Left side:
- (R)-glycerate [D-glycerate]: CHEBI:16659; formula C3H5O4, charge -1; SMILES O=C([O-])[C@H](O)CO
- NADP(+) [NADP(3−)]: CHEBI:58349; formula C21H25N7O17P3, charge -3; SMILES NC(=O)c1ccc[n+]([C@@H]2O[C@H](COP(=O)([O-])OP(=O)([O-])OC[C@H]3O[C@@H](n4cnc5c(N)ncnc54)[C@H](OP(=O)([O-])[O-])[C@@H]3O)[C@@H](O)[C@H]2O)c1
Right side:
- 2-hydroxy-3-oxopropanoate: CHEBI:57978; formula C3H3O4, charge -1; SMILES O=CC(O)C(=O)[O-]
- NADPH [NADPH(4−)]: CHEBI:57783; formula C21H26N7O17P3, charge -4; SMILES NC(=O)C1=CN([C@@H]2O[C@H](COP(=O)([O-])OP(=O)([O-])OC[C@H]3O[C@@H](n4cnc5c(N)ncnc54)[C@H](OP(=O)([O-])[O-])[C@@H]3O)[C@@H](O)[C@H]2O)C=CC1
- H(+) [hydron]: CHEBI:15378; formula H, charge 1; SMILES [H+]
Reaction SMILES (left to right): O=C([O-])[C@H](O)CO.NC(=O)C1=CC=C[N+]([C@@H]2O[C@H](COP(=O)([O-])OP(=O)([O-])OC[C@H]3O[C@@H](N4C=NC5=C4N=CN=C5N)[C@H](OP(=O)([O-])[O-])[C@@H]3O)[C@@H](O)[C@H]2O)=C1>>[H]C(=O)C(O)C(=O)[O-].NC(=O)C1=CN([C@@H]2O[C@H](COP(=O)([O-])OP(=O)([O-])OC[C@H]3O[C@@H](N4C=NC5=C4N=CN=C5N)[C@H](OP(=O)([O-])[O-])[C@@H]3O)[C@@H](O)[C@H]2O)C=CC1.[H+]
Status: approved, chemically balanced.
Gene Ontology function: GO:0008679 2-hydroxy-3-oxopropionate reductase activity
Cross-references: EcoCyc TSA-REDUCT-RXN; MetaCyc TSA-REDUCT-RXN; KEGG R01747

Enzymes curated in Swiss-Prot (3 proteins, 2 organisms):
- Escherichia coli (strain K12): garR, 2-hydroxy-3-oxopropionate reductase (P0ABQ2; experimental; PMID:9772162); glxR, 2-hydroxy-3-oxopropionate reductase (P77161)
- Escherichia coli O6:H1 (strain CFT073 / ATCC 700928 / UPEC): garR, 2-hydroxy-3-oxopropionate reductase (P0ABQ3; by sequence model)

Literature: PMID:13900766, PMID:9772162
